TRPC6: pathway-derived functional interactions
Reactome functional interaction network. Organism: Homo sapiens.

- TRPC6 is acted on by [activation] GNA11, GNA14, GNA15, GNAQ, KIRREL1, NPHS1, NPHS2.
- TRPC6 is acted on by [catalysis] PSEN1, PSEN2.
- TRPC6 is functionally linked, without direction, to [same complex] TRPC1, TRPC4, TRPC5.